# Vacuolar protein sorting-associated protein 30 (VPS30, YPL120W, UniProt Q02948); also called Autophagy-related protein 6

Organism: Saccharomyces cerevisiae S288C
General function: retrograde transport, endosome to Golgi
Specific function: Required for cytoplasm to vacuole transport (Cvt), autophagy, nucleophagy, and mitophagy, as a part of the autophagy-specific VPS34 PI3-kinase complex I. This complex is essential to recruit the ATG8-phosphatidylinositol conjugate and the ATG12-ATG5 conjugate to the pre-autophagosomal structure. Also involved in endosome-to-Golgi retrograde transport as part of the VPS34 PI3-kinase complex II. This second complex is required for the endosome-to-Golgi retrieval of PEP1 and KEX2, and the recruitment of VPS5 and VPS7, two components of the retromer complex, to endosomal membranes (probably through the synthesis of a specific pool of phosphatidylinositol 3-phosphate recruiting the retromer to the endosomes). Plays also a role in regulation of filamentous growth.

## Reactions
1-Phosphatidyl-D-myo-inositol + Adenosine triphosphate => 1-Phosphatidyl-1D-myo-inositol 3-phosphate + ADP

## Pathways
Inositol Metabolism (PW002498)

## Metabolites
Adenosine triphosphate; 1-Phosphatidyl-D-myo-inositol; ADP; 1-Phosphatidyl-1D-myo-inositol 3-phosphate

## Gene Ontology
Function: extrinsic component of membrane; cytoplasmic, membrane-bounded vesicle; pre-autophagosomal structure; pre-autophagosomal structure membrane; autophagosome assembly; autophagy; cellular response to nitrogen starvation; cytosol; CVT pathway; cytoplasm; phosphatidylinositol biosynthetic process; endosome membrane; piecemeal microautophagy of nucleus; phosphatidylinositol 3-kinase complex, class III, type I; retrograde transport, endosome to Golgi; phosphatidylinositol 3-kinase complex, class III, type II; late endosome to vacuole transport; macroautophagy; pexophagy; protein targeting to vacuole